Category: Chloride channel (TC 2.A.49)
Organism: Homo sapiens
Source: UniProt family, family

Members (9):
1. CLCN1, CLCN2, CLCN3, CLCN4, CLCN5, CLCN6, CLCN7, CLCNKA, CLCNKB